Relations of Homo sapiens MYCLP1 in Comparative Toxicogenomics Database, through Pathway Commons

MYCLP1 is affected by 17beta-estradiol [PMID 21826169]; bisphenol A [PMID 21826169].